Reaction: 5(S),6(S)-epoxy-15(R)-hydroxyeicosatetraenoate (MNXM162637) + H2O (WATER) = 15(R)-Hydroxy-(5Z,8Z,11Z,13E)-eicosatetraenoate (MNXM734294) + O2 (MNXM735438)
Mass and charge balanced.
Compounds:
- 5(S),6(S)-epoxy-15(R)-hydroxyeicosatetraenoate (MNXM162637; biggM:CE2566), C20H29O4, charge -1, SMILES CCCCC[C@H](O)C=CC=CC=C/C=C/[C@H]1O[C@H]1CCCC(=O)[O-]
- H2O (WATER; mnx:WATER), H2O, charge 0, SMILES [H]O[H]
- 15(R)-Hydroxy-(5Z,8Z,11Z,13E)-eicosatetraenoate (MNXM734294; biggM:CE2565), C20H31O3, charge -1, SMILES CCCCC[C@H](O)C=CC=CCC=CCC=CCCCC(=O)[O-]
- O2 (MNXM735438; chebi:15379), O2, charge 0, SMILES O=O

The same reaction in each source database:
- BiGG: H2O H2O + 5(S),6(S)-epoxy-15(R)-hydroxyeicosatetraenoate = O2 O2 + 15(R)-Hydroxy-(5Z,8Z,11Z,13E)-eicosatetraenoate
- VMH: O2 + 15(R)-Hydroxy-(5Z,8Z,11Z,13E)-eicosatetraenoate => Water + 5(S),6(S)-epoxy-15(R)-hydroxyeicosatetraenoate

Names: RE2048

Source identifiers: BiGG RE2048N, BiGG RE2048R, VMH HMR_0998, VMH HMR_0999, VMH RE2048N, VMH RE2048R
MetaNetX MNXR103597
